L-threonylcarbamoyladenylate synthase
Rhea reaction RHEA:36407

Enzyme classification: EC 2.7.7.87, L-threonylcarbamoyladenylate synthase
Equation: L-threonine + hydrogencarbonate + ATP = L-threonylcarbamoyladenylate + diphosphate + H2O
Left side:
- L-threonine [L-threonine zwitterion]: CHEBI:57926; formula C4H9NO3, charge 0; SMILES C[C@@H](O)[C@H]([NH3+])C(=O)[O-]
- hydrogencarbonate: CHEBI:17544; formula CHO3, charge -1; SMILES O=C([O-])O
- ATP [ATP(4−)]: CHEBI:30616; formula C10H12N5O13P3, charge -4; SMILES Nc1ncnc2c1ncn2[C@@H]1O[C@H](COP(=O)([O-])OP(=O)([O-])OP(=O)([O-])[O-])[C@@H](O)[C@H]1O
Right side:
- L-threonylcarbamoyladenylate [L-threonylcarbamoyladenylate(2−)]: CHEBI:73682; formula C15H19N6O11P, charge -2; SMILES C[C@@H](O)[C@H](NC(=O)OP(=O)([O-])OC[C@H]1O[C@@H](n2cnc3c(N)ncnc32)[C@H](O)[C@@H]1O)C(=O)[O-]
- diphosphate [diphosphate(3−)]: CHEBI:33019; formula HO7P2, charge -3; SMILES O=P([O-])([O-])OP(=O)([O-])O
- H2O [water]: CHEBI:15377; formula H2O, charge 0; SMILES O
Reaction SMILES (left to right): C[C@@H](O)[C@H]([NH3+])C(=O)[O-].O=C([O-])O.NC1=NC=NC2=C1N=CN2[C@@H]1O[C@H](COP(=O)([O-])OP(=O)([O-])OP(=O)([O-])[O-])[C@@H](O)[C@H]1O>>C[C@@H](O)[C@H](NC(=O)OP(=O)([O-])OC[C@H]1O[C@@H](N2C=NC3=C2N=CN=C3N)[C@H](O)[C@@H]1O)C(=O)[O-].O=P([O-])([O-])OP(=O)([O-])O.[H]O[H]
Status: approved, chemically balanced.
Gene Ontology function: GO:0061710 L-threonylcarbamoyladenylate synthase activity
Cross-references: KEGG R10463; EcoCyc RXN-14569; MetaCyc RXN-14569

Enzymes curated in Swiss-Prot (170 proteins, 167 organisms):
- Bacillus subtilis (strain 168): ywlC, Threonylcarbamoyl-AMP synthase (P39153; experimental; PMID:23072323)
- Escherichia coli (strain K12): yciO, Threonylcarbamoyl-AMP synthase YciO (P0AFR4; experimental; PMID:37963869); tsaC, Threonylcarbamoyl-AMP synthase (P45748; experimental; PMID:23072323)
- Saccharomyces cerevisiae (strain ATCC 204508 / S288c) (Baker's yeast): SUA5, Threonylcarbamoyl-AMP synthase (P32579; experimental; PMID:23620299)
- Acinetobacter baumannii (strain ACICU): tsaC, Threonylcarbamoyl-AMP synthase (B2I111; by sequence model)
- Acinetobacter baumannii (strain ATCC 17978 / DSM 105126 / CIP 53.77 / LMG 1025 / NCDC KC755 / 5377): tsaC, Threonylcarbamoyl-AMP synthase (A3M154; by sequence model)
- Acinetobacter baumannii (strain AYE): tsaC, Threonylcarbamoyl-AMP synthase (B0VCB7; by sequence model)
- Acinetobacter baumannii (strain SDF): tsaC, Threonylcarbamoyl-AMP synthase (B0VNL3; by sequence model)
- Acinetobacter baylyi (strain ATCC 33305 / BD413 / ADP1): tsaC, Threonylcarbamoyl-AMP synthase (Q6FFH9; by sequence model)
- Actinobacillus pleuropneumoniae serotype 3 (strain JL03): tsaC, Threonylcarbamoyl-AMP synthase (B0BQ80; by sequence model)
- Actinobacillus pleuropneumoniae serotype 5b (strain L20): tsaC, Threonylcarbamoyl-AMP synthase (A3N1E4; by sequence model)
- Actinobacillus pleuropneumoniae serotype 7 (strain AP76): tsaC, Threonylcarbamoyl-AMP synthase (B3GY27; by sequence model)
- Actinobacillus succinogenes (strain ATCC 55618 / DSM 22257 / CCUG 43843 / 130Z): tsaC, Threonylcarbamoyl-AMP synthase (A6VL69; by sequence model)
- Aeromonas hydrophila subsp. hydrophila (strain ATCC 7966 / DSM 30187 / BCRC 13018 / CCUG 14551 / JCM 1027 / KCTC 2358 / NCIMB 9240 / NCTC 8049): tsaC, Threonylcarbamoyl-AMP synthase (A0KEX6; by sequence model)
- Aeromonas salmonicida (strain A449): tsaC, Threonylcarbamoyl-AMP synthase (A4ST51; by sequence model)
- Alcanivorax borkumensis (strain ATCC 700651 / DSM 11573 / NCIMB 13689 / SK2): tsaC, Threonylcarbamoyl-AMP synthase (Q0VTD8; by sequence model)
- Aliivibrio fischeri (strain ATCC 700601 / ES114) (Vibrio fischeri): tsaC, Threonylcarbamoyl-AMP synthase (Q5E1R5; by sequence model)
- Alkalilimnicola ehrlichii (strain ATCC BAA-1101 / DSM 17681 / MLHE-1): tsaC, Threonylcarbamoyl-AMP synthase (Q0A5B4; by sequence model)
- Baumannia cicadellinicola subsp. Homalodisca coagulata: tsaC, Threonylcarbamoyl-AMP synthase (Q1LT55; by sequence model)
- Blochmanniella floridana: tsaC, Threonylcarbamoyl-AMP synthase (Q7VQB9; by sequence model)
- Blochmanniella pennsylvanica (strain BPEN): tsaC, Threonylcarbamoyl-AMP synthase (Q493I0; by sequence model)
- Bos taurus (Bovine): YRDC, Threonylcarbamoyl-AMP synthase (Q0VC80; by similarity)
- Buchnera aphidicola subsp. Acyrthosiphon pisum (strain APS) (Acyrthosiphon pisum symbiotic bacterium): tsaC, Threonylcarbamoyl-AMP synthase (P57561; by sequence model)
- Buchnera aphidicola subsp. Baizongia pistaciae (strain Bp): tsaC, Threonylcarbamoyl-AMP synthase (Q89A89; by sequence model)
- Buchnera aphidicola subsp. Schizaphis graminum (strain Sg): tsaC, Threonylcarbamoyl-AMP synthase (Q8K977; by sequence model)
- Cellvibrio japonicus (strain Ueda107) (Pseudomonas fluorescens subsp. cellulosa): tsaC, Threonylcarbamoyl-AMP synthase (B3PGZ1; by sequence model)
- Chromobacterium violaceum (strain ATCC 12472 / DSM 30191 / JCM 1249 / CCUG 213 / NBRC 12614 / NCIMB 9131 / NCTC 9757 / MK): tsaC, Threonylcarbamoyl-AMP synthase (Q7P0L7; by sequence model)
- Chromohalobacter israelensis (strain ATCC BAA-138 / DSM 3043 / CIP 106854 / NCIMB 13768 / 1H11) (Chromohalobacter salexigens): tsaC, Threonylcarbamoyl-AMP synthase (Q1QTJ8; by sequence model)
- Citrobacter koseri (strain ATCC BAA-895 / CDC 4225-83 / SGSC4696): tsaC, Threonylcarbamoyl-AMP synthase (A8AQH7; by sequence model)
- Colwellia psychrerythraea (strain 34H / ATCC BAA-681) (Vibrio psychroerythus): tsaC, Threonylcarbamoyl-AMP synthase (Q48AU1; by sequence model)
- Coxiella burnetii (strain Dugway 5J108-111): tsaC, Threonylcarbamoyl-AMP synthase (A9KH21; by sequence model)
- Coxiella burnetii (strain RSA 331 / Henzerling II): tsaC, Threonylcarbamoyl-AMP synthase (A9N9G8; by sequence model)
- Coxiella burnetii (strain RSA 493 / Nine Mile phase I): tsaC, Threonylcarbamoyl-AMP synthase (Q83AA2; by sequence model)
- Cronobacter sakazakii (strain ATCC BAA-894) (Enterobacter sakazakii): tsaC, Threonylcarbamoyl-AMP synthase (A7MPF3; by sequence model)
- Dichelobacter nodosus (strain VCS1703A): tsaC, Threonylcarbamoyl-AMP synthase (A5EW39; by sequence model)
- Ectopseudomonas mendocina (strain ymp) (Pseudomonas mendocina): tsaC, Threonylcarbamoyl-AMP synthase (A4XNB6; by sequence model)
- Enterobacter sp. (strain 638): tsaC, Threonylcarbamoyl-AMP synthase (A4WF91; by sequence model)
- Escherichia coli (strain ATCC 8739 / DSM 1576 / NBRC 3972 / NCIMB 8545 / WDCM 00012 / Crooks): tsaC, Threonylcarbamoyl-AMP synthase (B1IQ17; by sequence model)
- Escherichia coli (strain K12 / DH10B): tsaC, Threonylcarbamoyl-AMP synthase (B1X6D5; by sequence model)
- Escherichia coli (strain SMS-3-5 / SECEC): tsaC, Threonylcarbamoyl-AMP synthase (B1LGN9; by sequence model)
- Escherichia coli (strain UTI89 / UPEC): tsaC, Threonylcarbamoyl-AMP synthase (Q1R650; by sequence model)
- Escherichia coli O139:H28 (strain E24377A / ETEC): tsaC, Threonylcarbamoyl-AMP synthase (A7ZSH1; by sequence model)
- Escherichia coli O157:H7: tsaC, Threonylcarbamoyl-AMP synthase (Q8X8F8; by sequence model)
- Escherichia coli O1:K1 / APEC: tsaC, Threonylcarbamoyl-AMP synthase (A1AGH4; by sequence model)
- Escherichia coli O6:H1 (strain CFT073 / ATCC 700928 / UPEC): yciO, Threonylcarbamoyl-AMP synthase YciO (P0AFR5; by similarity); tsaC, Threonylcarbamoyl-AMP synthase (Q8FD17; by sequence model)
- Escherichia coli O6:K15:H31 (strain 536 / UPEC): tsaC, Threonylcarbamoyl-AMP synthase (Q0TCH9; by sequence model)
- Escherichia coli O9:H4 (strain HS): tsaC, Threonylcarbamoyl-AMP synthase (A8A587; by sequence model)
- Haemophilus ducreyi (strain 35000HP / ATCC 700724): tsaC, Threonylcarbamoyl-AMP synthase (Q7VNS3; by sequence model)
- Haemophilus influenzae (strain 86-028NP): tsaC, Threonylcarbamoyl-AMP synthase (Q4QMR0; by sequence model)
- Haemophilus influenzae (strain ATCC 51907 / DSM 11121 / KW20 / Rd): tsaC, Threonylcarbamoyl-AMP synthase (P44807; by sequence model)
- Haemophilus influenzae (strain PittEE): tsaC, Threonylcarbamoyl-AMP synthase (A5UE77; by sequence model)
- Haemophilus influenzae (strain PittGG): tsaC, Threonylcarbamoyl-AMP synthase (A5UHE9; by sequence model)
- Hahella chejuensis (strain KCTC 2396): tsaC, Threonylcarbamoyl-AMP synthase (Q2SQW8; by sequence model)
- Halorhodospira halophila (strain DSM 244 / SL1) (Ectothiorhodospira halophila (strain DSM 244 / SL1)): tsaC, Threonylcarbamoyl-AMP synthase (A1WZH9; by sequence model)
- Histophilus somni (strain 129Pt) (Haemophilus somnus): tsaC, Threonylcarbamoyl-AMP synthase (Q0I1B6; by sequence model)
- Histophilus somni (strain 2336) (Haemophilus somnus): tsaC, Threonylcarbamoyl-AMP synthase (B0UWV9; by sequence model)
- Homo sapiens (Human): YRDC, Threonylcarbamoyl-AMP synthase (Q86U90; curator inference; PMID:29760464)
- Hydrogenovibrio crunogenus (strain DSM 25203 / XCL-2) (Thiomicrospira crunogena): tsaC, Threonylcarbamoyl-AMP synthase (Q31JQ7; by sequence model)
- Idiomarina loihiensis (strain ATCC BAA-735 / DSM 15497 / L2-TR): tsaC, Threonylcarbamoyl-AMP synthase (Q5QXJ5; by sequence model)
- Klebsiella pneumoniae subsp. pneumoniae (strain ATCC 700721 / MGH 78578): tsaC, Threonylcarbamoyl-AMP synthase (A6TET6; by sequence model)
- Laribacter hongkongensis (strain HLHK9): tsaC, Threonylcarbamoyl-AMP synthase (C1D9T5; by sequence model)
- Mannheimia succiniciproducens (strain KCTC 0769BP / MBEL55E): tsaC, Threonylcarbamoyl-AMP synthase (Q65WC1; by sequence model)
- Marinobacter nauticus (strain ATCC 700491 / DSM 11845 / VT8) (Marinobacter aquaeolei): tsaC, Threonylcarbamoyl-AMP synthase (A1TWN4; by sequence model)
- Marinomonas sp. (strain MWYL1): tsaC, Threonylcarbamoyl-AMP synthase (A6VT87; by sequence model)
- Methanocaldococcus jannaschii (strain ATCC 43067 / DSM 2661 / JAL-1 / JCM 10045 / NBRC 100440) (Methanococcus jannaschii): MJ0062, Putative threonylcarbamoyl-AMP synthase (Q60369)
- Methylobacillus flagellatus (strain ATCC 51484 / DSM 6875 / VKM B-1610 / KT): tsaC, Threonylcarbamoyl-AMP synthase (Q1H4G9; by sequence model)
- Methylococcus capsulatus (strain ATCC 33009 / NCIMB 11132 / Bath): tsaC, Threonylcarbamoyl-AMP synthase (Q603G8; by sequence model)
- Moraxella catarrhalis (strain BBH18): tsaC, Threonylcarbamoyl-AMP synthase (D5V9A9; by sequence model)
- Mus musculus (Mouse): Yrdc, Threonylcarbamoyl-AMP synthase (Q3U5F4; by similarity)
- Mycobacterium leprae (strain TN): ML1136, Putative threonylcarbamoyl-AMP synthase (P45831)
- Mycobacterium tuberculosis (strain ATCC 25618 / H37Rv): Rv1301, Putative threonylcarbamoyl-AMP synthase (P9WGC9)
- Mycobacterium tuberculosis (strain CDC 1551 / Oshkosh): MT1340, Putative threonylcarbamoyl-AMP synthase (P9WGC8)
- Neisseria gonorrhoeae (strain ATCC 700825 / FA 1090): tsaC, Threonylcarbamoyl-AMP synthase (Q5F5I5; by sequence model)
- Neisseria meningitidis serogroup A / serotype 4A (strain DSM 15465 / Z2491): tsaC, Threonylcarbamoyl-AMP synthase (A1IP83; by sequence model)
- Neisseria meningitidis serogroup B (strain ATCC BAA-335 / MC58): tsaC, Threonylcarbamoyl-AMP synthase (Q9JXA4; by sequence model)
- Neisseria meningitidis serogroup C (strain 053442): tsaC, Threonylcarbamoyl-AMP synthase (A9M4K6; by sequence model)
- Neisseria meningitidis serogroup C / serotype 2a (strain ATCC 700532 / DSM 15464 / FAM18): tsaC, Threonylcarbamoyl-AMP synthase (A1KWL6; by sequence model)
- Nitrosococcus oceani (strain ATCC 19707 / BCRC 17464 / JCM 30415 / NCIMB 11848 / C-107): tsaC, Threonylcarbamoyl-AMP synthase (Q3J7C4; by sequence model)
- Pasteurella multocida (strain Pm70): tsaC, Threonylcarbamoyl-AMP synthase (Q9CLG4; by sequence model)
- Photobacterium profundum (strain SS9): tsaC, Threonylcarbamoyl-AMP synthase (Q6LLJ9; by sequence model)
- Photorhabdus laumondii subsp. laumondii (strain DSM 15139 / CIP 105565 / TT01) (Photorhabdus luminescens subsp. laumondii): tsaC, Threonylcarbamoyl-AMP synthase (Q7MYI5; by sequence model)
- Pseudoalteromonas atlantica (strain T6c / ATCC BAA-1087): tsaC, Threonylcarbamoyl-AMP synthase (Q15ZX7; by sequence model)
- Pseudoalteromonas translucida (strain TAC 125): tsaC, Threonylcarbamoyl-AMP synthase (Q3IDH7; by sequence model)
- Pseudomonas aeruginosa (strain ATCC 15692 / DSM 22644 / CIP 104116 / JCM 14847 / LMG 12228 / 1C / PRS 101 / PAO1): tsaC, Threonylcarbamoyl-AMP synthase (Q9I7A5; by sequence model)
- Pseudomonas aeruginosa (strain UCBPP-PA14): tsaC, Threonylcarbamoyl-AMP synthase (Q02V59; by sequence model)
- Pseudomonas entomophila (strain DSM 28517 / CCUG 61470 / CECT 7985 / L48): tsaC, Threonylcarbamoyl-AMP synthase (Q1I2G9; by sequence model)
- Pseudomonas fluorescens (strain ATCC BAA-477 / NRRL B-23932 / Pf-5): tsaC, Threonylcarbamoyl-AMP synthase (Q4KKQ6; by sequence model)
- Pseudomonas fluorescens (strain Pf0-1): tsaC, Threonylcarbamoyl-AMP synthase (Q3KKE2; by sequence model)
- Pseudomonas paraeruginosa (strain DSM 24068 / PA7) (Pseudomonas aeruginosa (strain PA7)): tsaC, Threonylcarbamoyl-AMP synthase (A6UX84; by sequence model)
- Pseudomonas putida (strain ATCC 47054 / DSM 6125 / CFBP 8728 / NCIMB 11950 / KT2440): tsaC, Threonylcarbamoyl-AMP synthase (Q88RQ9; by sequence model)
- Pseudomonas putida (strain ATCC 700007 / DSM 6899 / JCM 31910 / BCRC 17059 / LMG 24140 / F1): tsaC, Threonylcarbamoyl-AMP synthase (A5VWK1; by sequence model)
- Pseudomonas putida (strain GB-1): tsaC, Threonylcarbamoyl-AMP synthase (B0KF32; by sequence model)
- Pseudomonas putida (strain W619): tsaC, Threonylcarbamoyl-AMP synthase (B1J499; by sequence model)
- Pseudomonas savastanoi pv. phaseolicola (strain 1448A / Race 6) (Pseudomonas syringae pv. phaseolicola (strain 1448A / Race 6)): tsaC, Threonylcarbamoyl-AMP synthase (Q48QH8; by sequence model)
- Pseudomonas syringae pv. syringae (strain B728a): tsaC, Threonylcarbamoyl-AMP synthase (Q500S6; by sequence model)
- Pseudomonas syringae pv. tomato (strain ATCC BAA-871 / DC3000): tsaC, Threonylcarbamoyl-AMP synthase (Q88B46; by sequence model)
- Psychrobacter arcticus (strain DSM 17307 / VKM B-2377 / 273-4): tsaC, Threonylcarbamoyl-AMP synthase (Q4FPS7; by sequence model)
- Psychrobacter cryohalolentis (strain ATCC BAA-1226 / DSM 17306 / VKM B-2378 / K5): tsaC, Threonylcarbamoyl-AMP synthase (Q1Q7W4; by sequence model)
- Psychromonas ingrahamii (strain DSM 17664 / CCUG 51855 / 37): tsaC, Threonylcarbamoyl-AMP synthase (A1SR31; by sequence model)
- Pyrococcus abyssi (strain GE5 / Orsay): sua5, Threonylcarbamoyl-AMP synthase (Q9UYB2)
- Rattus norvegicus (Rat): Yrdc, Threonylcarbamoyl-AMP synthase (Q499R4; by similarity)
- Riesia pediculicola (strain USDA): tsaC, Threonylcarbamoyl-AMP synthase (D4G8K6; by sequence model)
- Saccharophagus degradans (strain 2-40 / ATCC 43961 / DSM 17024): tsaC, Threonylcarbamoyl-AMP synthase (Q21PU1; by sequence model)
- Salmonella arizonae (strain ATCC BAA-731 / CDC346-86 / RSK2980): tsaC, Threonylcarbamoyl-AMP synthase (A9MN84; by sequence model)
- Salmonella choleraesuis (strain SC-B67): tsaC, Threonylcarbamoyl-AMP synthase (Q57J68; by sequence model)
- Salmonella paratyphi A (strain ATCC 9150 / SARB42): tsaC, Threonylcarbamoyl-AMP synthase (Q5PIS8; by sequence model)
- Salmonella paratyphi B (strain ATCC BAA-1250 / SPB7): tsaC, Threonylcarbamoyl-AMP synthase (A9N8A7; by sequence model)
- Salmonella typhi: tsaC, Threonylcarbamoyl-AMP synthase (Q8Z1W6; by sequence model)
- Salmonella typhimurium (strain LT2 / SGSC1412 / ATCC 700720): tsaC, Threonylcarbamoyl-AMP synthase (Q8ZLN0; by sequence model)
- Schizosaccharomyces pombe (strain 972 / ATCC 24843) (Fission yeast): sua5, Threonylcarbamoyl-AMP synthase (O94530)
- Serratia proteamaculans (strain 568): tsaC, Threonylcarbamoyl-AMP synthase (A8GKG1; by sequence model)
- Shewanella amazonensis (strain ATCC BAA-1098 / SB2B): tsaC, Threonylcarbamoyl-AMP synthase (A1S1K5; by sequence model)
- Shewanella baltica (strain OS155 / ATCC BAA-1091): tsaC, Threonylcarbamoyl-AMP synthase (A3CYL0; by sequence model)
- Shewanella baltica (strain OS185): tsaC, Threonylcarbamoyl-AMP synthase (A6WHB6; by sequence model)
- Shewanella baltica (strain OS195): tsaC, Threonylcarbamoyl-AMP synthase (A9KUA7; by sequence model)
- Shewanella denitrificans (strain OS217 / ATCC BAA-1090 / DSM 15013): tsaC, Threonylcarbamoyl-AMP synthase (Q12TA0; by sequence model)
- Shewanella frigidimarina (strain NCIMB 400): tsaC, Threonylcarbamoyl-AMP synthase (Q08A23; by sequence model)
- Shewanella halifaxensis (strain HAW-EB4): tsaC, Threonylcarbamoyl-AMP synthase (B0TLD6; by sequence model)
- Shewanella loihica (strain ATCC BAA-1088 / PV-4): tsaC, Threonylcarbamoyl-AMP synthase (A3QJE8; by sequence model)
- Shewanella oneidensis (strain ATCC 700550 / JCM 31522 / CIP 106686 / LMG 19005 / NCIMB 14063 / MR-1): tsaC, Threonylcarbamoyl-AMP synthase (Q8EKQ3; by sequence model)
- Shewanella pealeana (strain ATCC 700345 / ANG-SQ1): tsaC, Threonylcarbamoyl-AMP synthase (A8GYH9; by sequence model)
- Shewanella putrefaciens (strain CN-32 / ATCC BAA-453): tsaC, Threonylcarbamoyl-AMP synthase (A4Y1D2; by sequence model)
- Shewanella sediminis (strain HAW-EB3): tsaC, Threonylcarbamoyl-AMP synthase (A8FP81; by sequence model)
- Shewanella sp. (strain ANA-3): tsaC, Threonylcarbamoyl-AMP synthase (A0KR66; by sequence model)
- Shewanella sp. (strain MR-4): tsaC, Threonylcarbamoyl-AMP synthase (Q0HPA1; by sequence model)
- Shewanella sp. (strain MR-7): tsaC, Threonylcarbamoyl-AMP synthase (Q0I0R7; by sequence model)
- Shewanella sp. (strain W3-18-1): tsaC, Threonylcarbamoyl-AMP synthase (A1RDY7; by sequence model)
- Shewanella woodyi (strain ATCC 51908 / MS32): tsaC, Threonylcarbamoyl-AMP synthase (B1KCX0; by sequence model)
- Shigella boydii serotype 18 (strain CDC 3083-94 / BS512): tsaC, Threonylcarbamoyl-AMP synthase (B2U2Q0; by sequence model)
- Shigella boydii serotype 4 (strain Sb227): tsaC, Threonylcarbamoyl-AMP synthase (Q31VZ4; by sequence model)
- Shigella dysenteriae serotype 1 (strain Sd197): tsaC, Threonylcarbamoyl-AMP synthase (Q32B67; by sequence model)
- Shigella flexneri: yciO, Threonylcarbamoyl-AMP synthase YciO (P0AFR6; by similarity); tsaC, Threonylcarbamoyl-AMP synthase (Q83JD1; by sequence model)
- Shigella flexneri serotype 5b (strain 8401): tsaC, Threonylcarbamoyl-AMP synthase (Q0T019; by sequence model)
- Shigella sonnei (strain Ss046): tsaC, Threonylcarbamoyl-AMP synthase (Q3YWX6; by sequence model)
- Sodalis glossinidius (strain morsitans): tsaC, Threonylcarbamoyl-AMP synthase (Q2NQQ7; by sequence model)
- Stenotrophomonas maltophilia (strain K279a): tsaC, Threonylcarbamoyl-AMP synthase (B2FIS1; by sequence model)
- Stutzerimonas stutzeri (strain A1501) (Pseudomonas stutzeri): tsaC, Threonylcarbamoyl-AMP synthase (A4VFI1; by sequence model)
- Sulfurisphaera tokodaii (strain DSM 16993 / JCM 10545 / NBRC 100140 / 7) (Sulfolobus tokodaii): sua5, Threonylcarbamoyl-AMP synthase (Q970S6)
- Thiobacillus denitrificans (strain ATCC 25259 / T1): tsaC, Threonylcarbamoyl-AMP synthase (Q3SG43; by sequence model)
- Vibrio campbellii (strain ATCC BAA-1116): tsaC, Threonylcarbamoyl-AMP synthase (A7N129; by sequence model)
- Vibrio cholerae serotype O1 (strain ATCC 39315 / El Tor Inaba N16961): tsaC, Threonylcarbamoyl-AMP synthase (Q9KVT5; by sequence model)
- Vibrio cholerae serotype O1 (strain ATCC 39541 / Classical Ogawa 395 / O395): tsaC, Threonylcarbamoyl-AMP synthase (A5F4C5; by sequence model)
- Vibrio parahaemolyticus serotype O3:K6 (strain RIMD 2210633): tsaC, Threonylcarbamoyl-AMP synthase (Q87KE2; by sequence model)
- Vibrio vulnificus (strain CMCP6): tsaC, Threonylcarbamoyl-AMP synthase (Q8DDD6; by sequence model)
- Vibrio vulnificus (strain YJ016): tsaC, Threonylcarbamoyl-AMP synthase (Q7MGL3; by sequence model)
- Wigglesworthia glossinidia brevipalpis: tsaC, Threonylcarbamoyl-AMP synthase (Q8D257; by sequence model)
- Xanthomonas campestris pv. campestris (strain 8004): tsaC, Threonylcarbamoyl-AMP synthase (Q4UQ07; by sequence model)
- Xanthomonas campestris pv. campestris (strain ATCC 33913 / DSM 3586 / NCPPB 528 / LMG 568 / P 25): tsaC, Threonylcarbamoyl-AMP synthase (Q8P4F2; by sequence model)
- Xanthomonas campestris pv. campestris (strain B100): tsaC, Threonylcarbamoyl-AMP synthase (B0RWR5; by sequence model)
- Xanthomonas citri pv. citri (strain 306): tsaC, Threonylcarbamoyl-AMP synthase (Q8PG13; by sequence model)
- Xanthomonas euvesicatoria pv. vesicatoria (strain 85-10) (Xanthomonas campestris pv. vesicatoria): tsaC, Threonylcarbamoyl-AMP synthase (Q3BNJ9; by sequence model)
- Xanthomonas oryzae pv. oryzae (strain KACC10331 / KXO85): tsaC, Threonylcarbamoyl-AMP synthase (Q5H5D8; by sequence model)
- Xanthomonas oryzae pv. oryzae (strain MAFF 311018): tsaC, Threonylcarbamoyl-AMP synthase (Q2P833; by sequence model)
- Xanthomonas oryzae pv. oryzae (strain PXO99A): tsaC, Threonylcarbamoyl-AMP synthase (B2SL46; by sequence model)
- Xylella fastidiosa (strain 9a5c): tsaC, Threonylcarbamoyl-AMP synthase (Q9PEV9; by sequence model)
- Xylella fastidiosa (strain M12): tsaC, Threonylcarbamoyl-AMP synthase (B0U4N0; by sequence model)
- Xylella fastidiosa (strain M23): tsaC, Threonylcarbamoyl-AMP synthase (B2I8S9; by sequence model)
- Xylella fastidiosa (strain Temecula1 / ATCC 700964): tsaC, Threonylcarbamoyl-AMP synthase (Q87AQ5; by sequence model)
- Yersinia enterocolitica serotype O:8 / biotype 1B (strain NCTC 13174 / 8081): tsaC, Threonylcarbamoyl-AMP synthase (A1JRY6; by sequence model)
- Yersinia pestis: tsaC, Threonylcarbamoyl-AMP synthase (Q74XX5; by sequence model)
- Yersinia pestis (strain Pestoides F): tsaC, Threonylcarbamoyl-AMP synthase (A4TH27; by sequence model)
- Yersinia pestis bv. Antiqua (strain Angola): tsaC, Threonylcarbamoyl-AMP synthase (A9R933; by sequence model)
- Yersinia pestis bv. Antiqua (strain Antiqua): tsaC, Threonylcarbamoyl-AMP synthase (Q1C2Y3; by sequence model)
- Yersinia pestis bv. Antiqua (strain Nepal516): tsaC, Threonylcarbamoyl-AMP synthase (Q1CCY0; by sequence model)
- Yersinia pseudotuberculosis serotype I (strain IP32953): tsaC, Threonylcarbamoyl-AMP synthase (Q664V8; by sequence model)
- Yersinia pseudotuberculosis serotype IB (strain PB1/+): tsaC, Threonylcarbamoyl-AMP synthase (B2K500; by sequence model)
- Yersinia pseudotuberculosis serotype O:1b (strain IP 31758): tsaC, Threonylcarbamoyl-AMP synthase (A7FNJ8; by sequence model)
- Yersinia pseudotuberculosis serotype O:3 (strain YPIII): tsaC, Threonylcarbamoyl-AMP synthase (B1JJI2; by sequence model)

Literature: PMID:19287007, PMID:23072323, PMID:23258706, PMID:23620299, PMID:21538543, PMID:21775474
